L-glutamate biosynthesis I

Source: MetaCyc pathway diagram

Identifier: GLUTSYN-PWY

Processes:
1. 2-oxoglutarate + NADPH + H+ + gln => NADP+ + 2 glu
   catalysed by: glutamate synthase (GltD, GltB) (needs or is activated by FAD, FMN) (inhibited by met, 6-diazo-5-oxonorleucine); glutamate synthase (GltA, GltB) (needs or is activated by FAD, FMN) (inhibited by NADP+, Ca2+, Mn2+, L-methionine sulfone, met, Mg2+); GltA
